Disease: Alopecia-mental retardation syndrome
KEGG disease H02303
Category: Congenital malformation

Alopecia-mental retardation syndrome (APMR) is a rare autosomal recessive disorder characterized by total or partial absence of hair from the scalp and other parts of the body and associated with mental retardation. Three regions associated with APMR have been identified. Recently, a novel pathogenic, missense mutation in the AHSG has been revealed. AHSG maps within APMR linkage region 1 (APMR1) as reported before.

Genes:
(APMR1) AHSG (alpha 2-HS glycoprotein)
(APMR4) LSS (lanosterol synthase)

Pathways:
Steroid biosynthesis (hsa00100)

Networks:
Cholesterol biosynthesis (nt06034)

Classification:
Human diseases in ICD-11 classification > 20 Developmental anomalies > Multiple developmental anomalies or syndromes > LD27  Syndromes with skin or mucosal anomalies as a major feature
Pathway-based classification of diseases > Lipid/glycolipid metabolism > nt06034  Cholesterol biosynthesis

Cross-references:
ICD-11: LD27.0Y
MeSH: C565965
OMIM: 203650 618840

References:
Reza Sailani M et al. Association of AHSG with alopecia and mental retardation (APMR) syndrome. Hum Genet 136:287-296 (2017) PMID:28054173 [AHSG]
Besnard T et al. Biallelic pathogenic variants in the lanosterol synthase gene LSS involved in the cholesterol biosynthesis cause alopecia with intellectual disability, a rare recessive neuroectodermal syndrome. Genet Med 21:2025-2035 (2019) PMID:30723320 [LSS]
